Tryptopeptin A biosynthetic gene cluster from Streptomyces sp. strain maeda85 (MIBiG BGC0003315)

Organism: Streptomyces sp. strain maeda85 (NCBI taxon 1931)
Biosynthetic class: NRPS, Type I; PKS, Type I
Locus: PQ740899, positions 1-22454. Evidence linking the locus to the compound: Heterologous expression [doi:10.1021/jacsau.5c01636]; Enzymatic assays [doi:10.1021/jacsau.5c01636]; Correlation of genomic and metabolomic data [doi:10.1021/jacsau.5c01636]
Annotation: completeness unknown, quality questionable.

Compounds
- Tryptopeptin A: C28H40N4O6, 528.2948 Da; SMILES CC(C)CC(=O)N(C)[C@@H](C(C)C)C(=O)N[C@@H]([C@H](C)O)C(=O)N[C@@H](Cc1c[nH]c2ccccc12)C(=O)[C@H]1CO1; bioactivity: Other; structure evidence: MS/MS [doi:10.1021/jacsau.5c01636]; NMR [doi:10.1021/ol503340k]

References: doi:10.1021/jacsau.5c01636, doi:10.1021/ol503340k